Target: POLR3G
Organism: Homo sapiens
Identifier: O15318
Protein name: DNA-directed RNA polymerase III subunit RPC7

Regulation collected from pathway and interaction resources:
MYC (Myc proto-oncogene protein) activates POLR3G [SPIKE; PMID 17093053]
hsa-miR-223-3p targets the mRNA of POLR3G [miRTarBase; PMID 24324762]
Binding partners, no direction known: POLR1C [HINT, InnateDB; PMID 33961781, 35271311, 19631370]; POLR3A [HINT, InnateDB; PMID 33558764, 33558766, 33674783, 34675218, 35271311, 37165065, 19631370]; POLR3B [HINT, InnateDB; PMID 33558766, 35271311, 19631370]; POLR3C [DIP, HINT, HuRI, InnateDB, IntAct; PMID 20154270, 21358628, 33558764, 33558766, 33674783, 34675218, 35271311, 37165065, 9171375, 19631370, 32296183]; POLR3D [HINT, InnateDB; PMID 20154270, 33961781, 35271311, 19631370]; POLR3E [HINT, InnateDB; PMID 26496610, 33961781, 35271311, 19631370]; POLR3F [HINT, InnateDB, IntAct; PMID 19631370, 20154270, 33558764, 33558766, 33674783, 34675218, 35271311, 37165065]; POLR3H [HINT, InnateDB; PMID 33558764, 33558766, 33674783, 33961781, 34675218, 35271311, 37165065, 19631370]

Intercellular roles and location: intracellular